# Avanafil (USAN/INN)
KEGG drug D03217
Also called: Stendra (TN); Spedra (TN)

[Properties]
Formula: C23H26ClN7O3
Exact mass: 483.1786
Mol weight: 483.95

[Efficacy]
Impotence therapy, Phosphodiesterase V inhibitor

[Targets]
PDE5

[Pathways of the targets]
cGMP-PKG signaling pathway (hsa04022)

[Metabolism]
Enzyme: CYP3A4

[Class]
Cardiovascular agent
DG01509  Phosphodiesterase V inhibitor
Metabolizing enzyme substrate
DG01633  CYP3A/CYP3A4 substrate
DG02913  CYP3A4 substrate

[Classification]
Anatomical Therapeutic Chemical (ATC) classification > G GENITO URINARY SYSTEM AND SEX HORMONES > G04 UROLOGICALS > G04B UROLOGICALS > G04BE Drugs used in erectile dysfunction > G04BE10 Avanafil
USP drug classification > Sexual Disorder Agents > Sexual Disorder Agents (Male) > Avanafil
Drug groups > Cardiovascular agent > DG01509  Phosphodiesterase V inhibitor
Drug groups > Metabolizing enzyme substrate > DG01633  CYP3A/CYP3A4 substrate > DG02913  CYP3A4 substrate
Target-based classification of drugs > Enzymes > Hydrolases (EC3) > Phosphodiesterases > PDE5
New drug approvals in the USA [br08319.html] > New molecular entities and new therapeutic biological products
New drug approvals in Europe [br08329.html] > European public assessment reports (EPAR) authorised medicine
New drug approvals in the USA, Europe and Japan [br08328.html] > Approval dates by FDA, EMA and PMDA
Drug metabolizing enzymes and transporters [br08309.html] > Drug metabolizing enzymes

[Comment]
Treatment of erectile dysfunction
ATC code: G04BE10
Product: D03217<US>

[Cross-references]
CAS: 330784-47-9
PubChem: 17397370
PDB-CCD: E6L[PDBj]
LigandBox: D03217
